# 3,4,5-Trihydroxyphenylacetate
KEGG compound C22588
Also called: 2-(3,4,5-Trihydroxyphenyl)acetic Acid

Properties:
Formula: C8H8O5
Exact mass: 184.0372
Mol weight: 184.15

Classification:
Dietary phytochemicals [br08012.html] > Flavonoids

Cross-references:
CAS: 29511-09-9
PubChem: 497619947
